8-(3-chlorostyryl)caffeine
Mus musculus, Comparative Toxicogenomics Database, MeSH C081320

Interactions in context:
- ADORA2A protein results in increased susceptibility to 8-(3-chlorostyryl)caffeine (PMID 11172060)
- DRD2 protein affects the susceptibility to 8-(3-chlorostyryl)caffeine (PMID 11172060)
- DRD2 protein affects the susceptibility to [8-(3-chlorostyryl)caffeine co-treated with Reserpine] (PMID 11172060)

Effects on cell and tissue processes:
- 8-(3-chlorostyryl)caffeine inhibits the reaction [Cannabidiol analog inhibits the reaction [Lipopolysaccharides results in increased positive regulation of NF-kappaB transcription factor activity]], in RAW 264.7 Cells (PMID 30796934)
